Drug group: Azithromycin
KEGG drug group DG00606

[Class]
* Antibacterial
* DG01551  Macrolide antibiotic
* DG01875  15-Membered ring macrolide antibiotic
* Transporter substrate
* DG01665  ABCB1 substrate
* Transporter inhibitor
* DG01622  ABCB1 inhibitor

[Members]
* D07486  Azithromycin (INN)
* D02134  Azithromycin hydrate (JP19)  <JP/US>
* D06390  Azithromycin (USP)  <US>

[Comment]
* ATC code: J01FA10 S01AA26
